# tRNA 2-selenouridine synthase
EC 2.9.1.3
Class: Transferases > Transferring selenium-containing groups > Selenotransferases
Systematic name: geranyl diphosphate/selenophosphate:tRNA 5-methylaminomethyl-2-thiouridine34 geranyl/selenophosphatetransferase
Also called: selU (gene name); mnmH (gene name); ybbB (gene name); sufY (gene name)

Reaction:
  selenophosphate + geranyl diphosphate + 5-methylaminomethyl-2-thiouridine34 in tRNA + H2O = 5-methylaminomethyl-2-selenouridine34 in tRNA + (2E)-3,7-dimethylocta-2,6-diene-1-thiol + diphosphate + phosphate (overall reaction)
  (1a) geranyl diphosphate + 5-methylaminomethyl-2-thiouridine34 in tRNA = 5-methylaminomethyl-2-(S-geranyl)thiouridine34 in tRNA + diphosphate
  (1b) selenophosphate + 5-methylaminomethyl-2-(S-geranyl)thiouridine34 in tRNA = 5-methylaminomethyl-2-(Se-phospho)selenouridine34 in tRNA + (2E)-3,7-dimethylocta-2,6-diene-1-thiol
  (1c) 5-methylaminomethyl-2-(Se-phospho)selenouridine34 in tRNA + H2O = 5-methylaminomethyl-2-selenouridine34 in tRNA + phosphate

Reactions in KEGG:
  Selenophosphoric acid + Geranyl diphosphate + tRNA containing 5-[(methylamino)methyl]-2-thiouridylate + H2O <=> 5-Methylaminomethyl-2-selenouridine in tRNA + (2E)-3,7-Dimethylocta-2,6-diene-1-thiol + Diphosphate + Orthophosphate (R12580)
  Geranyl diphosphate + tRNA containing 5-[(methylamino)methyl]-2-thiouridylate <=> 5-Methylaminomethyl-2-(S-geranyl)thiouridine in tRNA + Diphosphate (R12581)
  Selenophosphoric acid + 5-Methylaminomethyl-2-(S-geranyl)thiouridine in tRNA <=> 5-Methylaminomethyl-2-(Se-phospho)selenouridine in tRNA + (2E)-3,7-Dimethylocta-2,6-diene-1-thiol (R12582)
  5-Methylaminomethyl-2-(Se-phospho)selenouridine in tRNA + H2O <=> 5-Methylaminomethyl-2-selenouridine in tRNA + Orthophosphate (R12583)

Substrates:
  selenophosphate; geranyl diphosphate; 5-methylaminomethyl-2-thiouridine34 in tRNA; H2O; 5-methylaminomethyl-2-(S-geranyl)thiouridine34 in tRNA; 5-methylaminomethyl-2-(Se-phospho)selenouridine34 in tRNA

Products:
  5-methylaminomethyl-2-selenouridine34 in tRNA; (2E)-3,7-dimethylocta-2,6-diene-1-thiol; diphosphate; phosphate; 5-methylaminomethyl-2-(S-geranyl)thiouridine34 in tRNA; 5-methylaminomethyl-2-(Se-phospho)selenouridine34 in tRNA

Comment:
  This bacterial enzyme converts 5-methylaminomethyl-2-uridine and 5-carboxymethylaminomethyl-2-uridine to the respective selenouridine forms in a two-step process that involves geranylation and subsequent phosphoselenation of the resulting geranylated intermediates. The resultant seleno-phosphorylated uridine intermediates further react with a water molecule to release a phosphate anion and 2-selenouridine tRNA. The enzyme contains a rhodanese domain.

Orthologs:
  tRNA 2-selenouridine synthase (selU, mnmH, K06917): E. coli selU

History:
  EC 2.9.1.3 created 2020

References:
  Bartos P et al. Transformation of a wobble 2-thiouridine to 2-selenouridine via S-geranyl-2-thiouridine as a possible cellular pathway. Bioorg Chem 56:49-53 (2014) PMID:24971911
  Jager G et al. Transfer RNA Bound to MnmH Protein Is Enriched with Geranylated tRNA--A Possible  Intermediate in Its Selenation? PLoS One 11:e0153488 (2016) PMID:27073879
  Sierant M et al. Escherichia coli tRNA 2-selenouridine synthase (SelU) converts S2U-RNA to Se2U-RNA via S-geranylated-intermediate. FEBS Lett 592:2248-2258 (2018) PMID:29862510
